Organism: Homo sapiens
Source: DisGeNet, disease

Members (84):
1. A2M, ABCA7, ABI3, ACE, ACHE, AMFR, APBB2, APOE, APP, ARC, ATP5F1A, BACE1, BAX, BCHE, BCL2, BDNF, BIN1, BLMH, CALM1, CASP3, CD2AP, CD33, CHRNA7, CHRNB2, CLU, CR1, CRH, CST3, CYP2D6, CYP46A1, DHCR24, DPYSL2, EIF2S1, ENO1, EPHA1, ESR1, F2, GAPDHS, GSK3B, HFE, HLA-DRB5, HMOX1, IDE, IGF1, IGF1R, IGF2, IGF2R, IL1B, INS, INSR
2. LEP, MAOB, MAPT, MPO, MS4A4A, MTHFR, NCSTN, NOS3, NPY, PAXIP1, PCDH11X, PICALM, PLAU, PLCG2, PPARG, PRNP, PSEN1, PSEN2, PYY, RELN, SLC2A4, SLC30A4, SLC30A6, SOD2, SORL1, TF, TFAM, TNF, TOMM40, TPI1, TPP1, TREM2, VEGFA, VSNL1

Category: Familial Alzheimer Disease (FAD)